# The Fungal Inheritance of Cortical ER protein 2 (ICE2) Family (TC 8.A.169)

Transporter Classification Database family. Class 8: Accessory Factors Involved in Transport; subclass 8.A: Auxiliary transport proteins.

The Fungal Inheritance of Cortical ER protein 2 (ICE2) Family

ICE2 homologs are integral membrane proteins of ~ 500 aas and ~12 TMSs. They may be involved in cytokinesis that assemble early in the cell cycle as a patch at the incipient bud site of yeast and form a ring approximate 15 min before bud emergence, which transforms into an hour-glass shaped collar of cortical filaments that spans both sides of the mother-bud neck (Mino et al. 1998). This collar persists until just before cytokinesis, when it splits into two rings that occupy opposite sides of the neck. Septins at the bud neck serve as a structural scaffold that recruits different components involved in diverse processes at specific stages during the cell cycle. Many proteins bind asymmetrically to the septin collar. Septin assembly is regulated by protein kinases GIN4 and/or CLA4 and may act by recruiting MYO1 and HOF1, involved in septation, to the site of cleavage. Septins are also involved in cell morphogenesis, bud site selection, chitin deposition, cell cycle regulation, cell compartmentalization and spore wall formation (Mino et al. 1998).

Ice2p is an integral endoplasmic reticulum (ER) membrane protein in budding yeast, S. cerevisiae, named ICE because it is required for Inheritance of the cortical ER. Ice2p is involved in an ER metabolic branch-point that regulates the flux of lipid either to be stored in lipid droplets or to be used as membrane components (Alli-Balogun and Levine 2021). Alternatively, Ice2p may act as a tether that physically bridges the ER at contact sites with both lipid droplets and the plasma membrane via a long loop on the protein's cytoplasmic face that contains multiple predicted amphipathic helices. Alli-Balogun and Levine 2021 carried out bioinformatic analyses revealing that diverse members of the fungal Ice2 family have 10 TMSs, which places the long loop on the exofacial face of Ice2p, where it cannot form inter-organelle bridges. Ice2p is a full-length homolog of SERINC (serine incorporator), a family of proteins with 10 TMSs found universally in eukaryotes. Since SERINCs are potent restriction factors for HIV and other viruses, the study of Ice2p may reveal functions or mechanisms that shed light on viral restriction by SERINCs.